EC 1.1.1.2: alcohol dehydrogenase (NADP(+))

Reaction catalysed:
- a primary alcohol + NADP(+) = an aldehyde + NADPH + H(+)
Other names: aldehyde reductase (NADPH)
Comments:
- Some members of this group oxidize only primary alcohols; others act also on secondary alcohols.
- May be identical with EC 1.1.1.19, EC 1.1.1.33 and EC 1.1.1.55.
- Re-specific with respect to NADPH.
- Formerly EC 1.1.1.33.
Class: Oxidoreductases (EC 1.-.-.-) > Acting on the CH-OH group of donors (EC 1.1.-.-) > With NAD(+) or NADP(+) as acceptor (EC 1.1.1.-)
Rhea reactions: a primary alcohol + NADP(+) = an aldehyde + NADPH + H(+) (RHEA:15937); a secondary alcohol + NADP(+) = a ketone + NADPH + H(+) (RHEA:19257)
Cofactors recorded on its proteins: Zn(2+) (13)

Swiss-Prot proteins (36 in 23 organisms):
- Bos taurus (Bovine): AKR1A1 (Q3ZCJ2)
- Cricetulus griseus (Chinese hamster) (Cricetulus barabensis griseus): AKR1A1 (O70473)
- Danio rerio (Zebrafish) (Brachydanio rerio): akr1a1a (Q6AZW2), akr1a1b (Q568L5)
- Entamoeba histolytica (strain ATCC 30459 / HM-1:IMSS / ABRM): ADH3 (Q24857)
- Escherichia coli (strain K12): ahr (P27250), dkgA (Q46857), dkgB (P30863), gpr (Q46851), yahK (P75691), yeaE (P76234), yqhD (Q46856)
- Escherichia coli O157:H7: gpr (Q8X529)
- Gallus gallus (Chicken): AKR1A1 (Q5ZK84)
- Homo sapiens (Human): AKR1A1 (P14550), AKR7A3 (O95154)
- Mus musculus (Mouse): Akr1a1 (Q9JII6)
- Mycobacterium bovis (strain ATCC BAA-935 / AF2122/97): adhC (P0A4X1)
- Mycobacterium tuberculosis (strain ATCC 25618 / H37Rv): adhC (P9WQC5)
- Mycobacterium tuberculosis (strain CDC 1551 / Oshkosh): adhC (P9WQC4)
- Mycolicibacterium smegmatis (strain ATCC 700084 / mc(2)155) (Mycobacterium smegmatis): adhc1 (P0CH36), adhC2 (P0CH37)
- Pelophylax perezi (Perez's frog) (Rana perezi): ADH8 (O57380)
- Pongo abelii (Sumatran orangutan) (Pongo pygmaeus abelii): AKR1A1 (Q5R5D5)
- Rattus norvegicus (Rat): Akr1a1 (P51635), Akr7a3 (P38918)
- Saccharomyces cerevisiae (strain ATCC 204508 / S288c) (Baker's yeast): ADH6 (Q04894), ADH7 (P25377), YPR1 (Q12458)
- Sporidiobolus salmonicolor (Yeast-like fungus) (Sporobolomyces salmonicolor): Q9UUN9, ARI (P27800)
- Sus scrofa (Pig): AKR1A1 (P50578)
- Synechocystis sp. (strain ATCC 27184 / PCC 6803 / Kazusa): adhA (P74721)
- Thermoanaerobacter ethanolicus (Clostridium thermohydrosulfuricum): adhA (Q9F282)
- Xenopus laevis (African clawed frog): akr1a1 (Q6GMC7)
- Xenopus tropicalis (Western clawed frog) (Silurana tropicalis): akr1a1 (Q28FD1)
